Possible Homo sapiens genes, matched automatically to the figure's text: NLRP3, MAVS, GSDMD

Caption: Overview of pyroptosis. The sentinel event in pyroptosis is the creation of pores in the plasma membrane by gasdermin D (GSDMD). GSDMD is activated through cleavage by inflammatory caspases (caspases-1, -4, and -5 in humans). Procaspase-1 is activated in response to diverse stresses including infection, toxic insults impinging on the cell, and multiple intracellular stresses [e.g., reactive oxygen species (ROS), cytosolic DNA, and others]. Pathogen-associated molecular patterns (PAMPs) and danger-associated molecular patterns (DAMPs) resulting from these stresses promote assembly of inflammasomes, which are subcellular multiprotein complexes in which procaspase-1 activation takes place. This involves the sensing of PAMPs and DAMPs by pattern recognition receptors such as NOD-like receptor (NLR) pyrin domain (PYD) containing receptor 3 (NLRP3). NLRP3 subsequently recruits ASC, which recruits and activates procaspase-1 (see text for details). Other proteins besides NLRP3 can also function as the “apical” protein in inflammasome assembly. Inflammasome formation is “primed” through transcriptional and nontranscriptional mechanisms (see text for latter). Transcriptional priming occurs downstream of Toll-like receptors (TLRs) and TNFR1 through NF-κB-mediated increases in NLRP3, ASC, and procaspase-1 expression. In addition, the expression of downstream effectors in this pathway including the cytokines pro-interleukin (IL)-1β and pro-IL-18 are also transcriptionally upregulated. Noncanonical activation of procaspase-4 and -5 can also take place through their binding to lipopolysaccharide (LPS) in the cytoplasm. Once activated, inflammatory caspases cleave and activate GSDMD as noted above and process pro-IL-1β and pro-IL-18 to their mature forms, which escape through GSDMD-generated pores. Interaction of NLRP3 with mitochondrial antiviral signaling protein (MAVS) and cardiolipin facilitate inflammasome assembly and activation.
Paper: Fundamental Mechanisms of Regulated Cell Death and Implications for Heart Disease. Dominic P. Del Re, et al. Physiol Rev. 2019 Oct 1;99(4):1765-1817. PMC6890986, F7
Pathway figure: Pyroptosis
